Organism: Mus musculus
Source: PhosphoSitePlus regulatory sites

Modified sites with a known effect (1):
- S3059 phosphorylation: GPWERAIsPNKVPYY | domain WW | function: molecular association, regulation | protein binding: DAG1 (induced) | note: regulates protection against inflammation-induced muscle wasting | PMID 33729835

Protein: Dmd (dystrophin, muscular dystrophy)
Protein type: Cytoskeletal; Motility/polarity/chemotaxis
UniProt: P11531
